MNXR152585: Ubiquinol:ferricytochrome-c oxidoreductase

Reaction: ubiquinol-2 (MNXM13204) + 2 Cytochrome c3 (MNXM731953) = 2 H(+) (MNXM1) + ubiquinone-2 (MNXM723089) + 2 Cytochrome c2 (MNXM731962)
Mass and charge balanced.
Compounds:
- ubiquinol-2 (MNXM13204; chebi:167578), C19H28O4, charge 0, SMILES COC1=C(O)C(C)=C(C/C=C(\C)CCC=C(C)C)C(O)=C1OC
- Cytochrome c3 (MNXM731953; seedM:cpd00109), C42H42FeN8O8S2*4, charge -1, SMILES [*]NC(=O)[C@H](CSC(C)C1=C(C)C2=N/C1=C\C1=C(C)C(CCC(=O)[O-])=C3/C=C4\N=C(/C=C5/C(C)=C(C(C)SC[C@H](NC([*])=O)C(=O)N[*])/C(=C/2)N5[Fe+]N13)C(C)=C4CCC(=O)[O-])NC([*])=O
- H(+) (MNXM1; mnx:PROTON), H, charge 1, SMILES [H+]
- ubiquinone-2 (MNXM723089; chebi:46372), C19H26O4, charge 0, SMILES COC1=C(OC)C(=O)C(C/C=C(\C)CCC=C(C)C)=C(C)C1=O
- Cytochrome c2 (MNXM731962; seedM:cpd00110), C42H42FeN8O8S2*4, charge -2, SMILES [*]NC(=O)[C@H](CSC(C)C1=C(C)C2=N/C1=C\C1=C(C)C(CCC(=O)[O-])=C3/C=C4\N=C(/C=C5/C(C)=C(C(C)SC[C@H](NC([*])=O)C(=O)N[*])/C(=C/2)N5[Fe]N13)C(C)=C4CCC(=O)[O-])NC([*])=O
EC numbers: 1.10.2.2 (Transferred entry: 7.1.1.8)

The same reaction in each source database:
- ModelSEED rxn06106 (Ubiquinol:ferricytochrome-c oxidoreductase; R02161; Ubiquinol-Cytochrome C Reductase): 2 Cytochrome c3+ + QH2 = 2 H+ + 2 Cytochrome c2+ + Q
- ModelSEED rxn33883 (Ubiquinol-Cytochrome C Reductase; JM_Cre_146; Ubiquinol:ferricytochrome-c oxidoreductase): 2 Cytochrome c3+ + QH2 = 2 H+ + 2 Cytochrome c2+ + Q
- ModelSEED rxn33890 (Ubiquinol-Cytochrome C Reductase; JM_Cre_161; Ubiquinol:ferricytochrome-c oxidoreductase): 2 Cytochrome c3+ + QH2 = 2 H+ + 2 Cytochrome c2+ + Q
